Organism: Homo sapiens
Source: CORUM
Cell line: SCLC cell lines
Purification: far western blotting; western blot
Reference: PMID 36918717

Subunits (2):
- BCL2 (BCL2 apoptosis regulator): Apoptosis regulator Bcl-2
- MCL1 (MCL1 apoptosis regulator, BCL2 family member): Induced myeloid leukemia cell differentiation protein Mcl-1

Complex: BCL2-MCL1 complex
The efficacy of dual inhibition with venetoclax and S63845 is not consistent in every cell line and not all tumours respond ubiquitously to BCL2/MCL1 inhibition. Combination of venetoclax and S63845 resulted in significant, synergistic in vitro and in vivo anti-tumour activity and apoptosis induction in double-resistant cells; however, this was seen only in a subset with detectable BAX. In non-responding cells, ectopic BAX overexpression sensitised to venetoclax and S63845 and, furthermore, induced synergistic drug interaction (PMID: 36918717).
Functions: myeloid cell differentiation; regulation of apoptotic process
Drugs: The BCL-2-specific inhibitor, ABT-199 (venetoclax) has exhibited remarkable clinical activity in nearly all cases of chronic lymphocytic leukemia. In contrast, responses are usually much less in diffuse large B-cell lymphoma (DLBCL), despite high level expression of BCL-2 in over 40% of cases, indicating that co-expression of related anti-apoptotic BCL-2 family proteins may limit the activity of ABT-199 (PMID: 31601689). Venetoclax spares platelets but retains the ability to promote apoptosis in malignant cells dependent on BCL2. It competes with pro-apoptotic BH3 motifs for BCL2 binding, releasing pro-apoptotic proteins and allowing apoptosis in cells primed for death. It is among the first approved small molecule cancer therapeutics that directly blocks a protein-protein interaction (PMID: 31160589).
